Cd109 (MGI:MGI:2445221)
GO-CAM causal activity model. Organism: Mus musculus.

Annotated activities:
- Cd109 acts causally upstream of or within negative regulation of protein phosphorylation [mutant phenotype: PMID 22490868]
- Cd109 acts causally upstream of or within osteoclast fusion [mutant phenotype: PMID 23593435]
- Cd109 acts causally upstream of or within hair follicle development [mutant phenotype: PMID 22846721]
- Cd109 acts causally upstream of or within regulation of keratinocyte differentiation [mutant phenotype: PMID 22490868]
- Cd109 acts causally upstream of or within negative regulation of keratinocyte proliferation [mutant phenotype: PMID 22846721]